# LexA regulon

Organism: Beutenbergia cavernae DSM 12333
Source: RegPrecise 3
Regulator type: Transcription factor
Regulation mode: repressor
Size: 7 genes in 4 operons
Method: comparative genomics reconstruction; positions are relative to the first gene's start codon

Regulated operons:
Operon recA-recX
  Site: TCGAACACGCGTTCGC at -185 (score 5.1)
  recA (Bcav_2448): Recombinase A
  recX (Bcav_2447): Regulatory protein RecX
Operon imuA-imuB-dnaE2
  Site: TCGAACAACTGTTCGA at -53 (score 5.7)
  imuA (Bcav_2289): Predicted RecA/RadA recombinase
  imuB (Bcav_2288): DNA polymerase-like protein PA0670
  dnaE2 (Bcav_2287): DNA polymerase III alpha subunit (EC 2.7.7.7)
Operon splB
  Site: TCGGACGCGTGTTCGA at -24 (score 5)
  splB (Bcav_2004): DNA repair photolyase
Operon uvrA
  Site: TCGAACAGGTGTGCGA at -8 (score 5.2)
  uvrA (Bcav_2178): Excinuclease ABC, subunit A

Biological process: SOS response
Effector: DNA damage
Regulator family: LexA
Regulator locus tag: Bcav_2433
Regulog: LexA - Micrococcineae
